SUGT1: pathway-derived functional interactions
Reactome functional interaction network. Organism: Homo sapiens.

- SUGT1 is functionally linked, without direction, to [same complex, shared input] HSP90AB1, NLRP3.
- SUGT1 is functionally linked, without direction, to [shared input] APP.